Equation: 1,6-anhydro-N-acetyl-beta-muramate + ATP + H2O = N-acetyl-D-muramate 6-phosphate + ADP + H(+)
Participants:
- 1,6-anhydro-N-acetyl-beta-muramate [1,6-anhydro-N-acetyl-β-muramate]: CHEBI:58690; formula C11H16NO7, charge -1; SMILES CC(=O)N[C@H]1[C@@H]2OC[C@@H](O2)[C@@H](O)[C@@H]1O[C@H](C)C(=O)[O-]
- ATP [ATP(4−)]: CHEBI:30616; formula C10H12N5O13P3, charge -4; SMILES Nc1ncnc2c1ncn2[C@@H]1O[C@H](COP(=O)([O-])OP(=O)([O-])OP(=O)([O-])[O-])[C@@H](O)[C@H]1O
- H2O [water]: CHEBI:15377; formula H2O, charge 0; SMILES O
- N-acetyl-D-muramate 6-phosphate [N-acetylmuramate 6-phosphate]: CHEBI:58722; formula C11H17NO11P, charge -3; SMILES CC(=O)N[C@H]1C(O)O[C@H](COP(=O)([O-])[O-])[C@@H](O)[C@@H]1O[C@H](C)C(=O)[O-]
- ADP [ADP(3−)]: CHEBI:456216; formula C10H12N5O10P2, charge -3; SMILES Nc1ncnc2c1ncn2[C@@H]1O[C@H](COP(=O)([O-])OP(=O)([O-])[O-])[C@@H](O)[C@H]1O
- H(+) [hydron]: CHEBI:15378; formula H, charge 1; SMILES [H+]
Reaction SMILES (left to right): CC(=O)N[C@H]1[C@@H]2OC[C@@H](O2)[C@@H](O)[C@@H]1O[C@H](C)C(=O)[O-].NC1=NC=NC2=C1N=CN2[C@@H]1O[C@H](COP(=O)([O-])OP(=O)([O-])OP(=O)([O-])[O-])[C@@H](O)[C@H]1O.[H]O[H]>>CC(=O)N[C@H]1C(O)O[C@H](COP(=O)([O-])[O-])[C@@H](O)[C@@H]1O[C@H](C)C(=O)[O-].NC1=NC=NC2=C1N=CN2[C@@H]1O[C@H](COP(=O)([O-])OP(=O)([O-])[O-])[C@@H](O)[C@H]1O.[H+]
Status: approved, chemically balanced.

Enzymes curated in Swiss-Prot (261 proteins, 260 organisms):
- Escherichia coli (strain K12): anmK (P77570; experimental; PMID:15901686)
- Acaryochloris marina (strain MBIC 11017): anmK (B0CAA5; by sequence model)
- Acidiphilium cryptum (strain JF-5): anmK (A5FWG7; by sequence model)
- Acidithiobacillus ferrooxidans (strain ATCC 23270 / DSM 14882 / CIP 104768 / NCIMB 8455) (Ferrobacillus ferrooxidans (strain ATCC 23270)): anmK (B7J3S7; by sequence model)
- Acinetobacter baylyi (strain ATCC 33305 / BD413 / ADP1): anmK (Q6FG11; by sequence model)
- Actinobacillus pleuropneumoniae serotype 3 (strain JL03): anmK (B0BRC9; by sequence model)
- Actinobacillus pleuropneumoniae serotype 5b (strain L20): anmK (A3N2I3; by sequence model)
- Actinobacillus pleuropneumoniae serotype 7 (strain AP76): anmK (B3GYL7; by sequence model)
- Agrobacterium fabrum (strain C58 / ATCC 33970) (Agrobacterium tumefaciens (strain C58)): anmK (Q8UED3; by sequence model)
- Albidiferax ferrireducens (strain ATCC BAA-621 / DSM 15236 / T118) (Rhodoferax ferrireducens): anmK (Q220S7; by sequence model)
- Aliivibrio fischeri (strain ATCC 700601 / ES114) (Vibrio fischeri): anmK (Q5E084; by sequence model)
- Azorhizobium caulinodans (strain ATCC 43989 / DSM 5975 / JCM 20966 / LMG 6465 / NBRC 14845 / NCIMB 13405 / ORS 571): anmK (A8IFI2; by sequence model)
- Bacillus anthracis: anmK (Q81QG0; by sequence model)
- Bacillus anthracis (strain A0248): anmK (C3PA65; by sequence model)
- Bacillus anthracis (strain CDC 684 / NRRL 3495): anmK (C3LIG8; by sequence model)
- Bacillus cereus (strain 03BB102): anmK (C1EUL0; by sequence model)
- Bacillus cereus (strain AH187): anmK (B7HRD6; by sequence model)
- Bacillus cereus (strain AH820): anmK (B7JNT4; by sequence model)
- Bacillus cereus (strain ATCC 10987 / NRS 248): anmK (Q737Z7; by sequence model)
- Bacillus cereus (strain ATCC 14579 / DSM 31 / CCUG 7414 / JCM 2152 / NBRC 15305 / NCIMB 9373 / NCTC 2599 / NRRL B-3711): anmK (Q81DH0; by sequence model)
- Bacillus cereus (strain B4264): anmK (B7H7M2; by sequence model)
- Bacillus cereus (strain G9842): anmK (B7IX20; by sequence model)
- Bacillus cereus (strain Q1): anmK (B9J0X9; by sequence model)
- Bacillus cereus (strain ZK / E33L): anmK (Q63BB2; by sequence model)
- Bacillus mycoides (strain KBAB4) (Bacillus weihenstephanensis): anmK (A9VFV1; by sequence model)
- Bacillus thuringiensis (strain Al Hakam): anmK (A0RE53; by sequence model)
- Bacillus thuringiensis subsp. konkukian (strain 97-27): anmK (Q6HIP4; by sequence model)
- Beutenbergia cavernae (strain ATCC BAA-8 / DSM 12333 / CCUG 43141 / JCM 11478 / NBRC 16432 / NCIMB 13614 / HKI 0122): anmK (C5BV64; by sequence model)
- Bordetella avium (strain 197N): anmK (Q2KV10; by sequence model)
- Bordetella bronchiseptica (strain ATCC BAA-588 / NCTC 13252 / RB50) (Alcaligenes bronchisepticus): anmK (Q7WFC8; by sequence model)
- Bordetella parapertussis (strain 12822 / ATCC BAA-587 / NCTC 13253): anmK (Q7W3Z6; by sequence model)
- Bordetella pertussis (strain Tohama I / ATCC BAA-589 / NCTC 13251): anmK (Q7VUW3; by sequence model)
- Bordetella petrii (strain ATCC BAA-461 / DSM 12804 / CCUG 43448 / CIP 107267 / Se-1111R): anmK (A9I280; by sequence model)
- Bradyrhizobium diazoefficiens (strain JCM 10833 / BCRC 13528 / IAM 13628 / NBRC 14792 / USDA 110): anmK (Q89M62; by sequence model)
- Brucella abortus (strain 2308): anmK (Q2YNQ9; by sequence model)
- Brucella abortus biovar 1 (strain 9-941): anmK (Q57DI4; by sequence model)
- Brucella anthropi (strain ATCC 49188 / DSM 6882 / CCUG 24695 / JCM 21032 / LMG 3331 / NBRC 15819 / NCTC 12168 / Alc 37) (Ochrobactrum anthropi): anmK (A6X3N5; by sequence model)
- Brucella canis (strain ATCC 23365 / NCTC 10854 / RM-666): anmK (A9MAU6; by sequence model)
- Brucella melitensis biotype 1 (strain ATCC 23456 / CCUG 17765 / NCTC 10094 / 16M): anmK (Q8YGV9; by sequence model)
- Brucella suis (strain ATCC 23445 / NCTC 10510): anmK (B0CLQ0; by sequence model)
- Brucella suis biovar 1 (strain 1330): anmK (Q8G104; by sequence model)
- Burkholderia ambifaria (strain ATCC BAA-244 / DSM 16087 / CCUG 44356 / LMG 19182 / AMMD) (Burkholderia cepacia (strain AMMD)): anmK (Q0BI88; by sequence model)
- Burkholderia ambifaria (strain MC40-6): anmK (B1YTD4; by sequence model)
- Burkholderia cenocepacia (strain ATCC BAA-245 / DSM 16553 / LMG 16656 / NCTC 13227 / J2315 / CF5610) (Burkholderia cepacia (strain J2315)): anmK (B4EET3; by sequence model)
- Burkholderia cenocepacia (strain HI2424): anmK (A0K4K8; by sequence model)
- Burkholderia lata (strain ATCC 17760 / DSM 23089 / LMG 22485 / NCIMB 9086 / R18194 / 383): anmK (Q39JJ7; by sequence model)
- Burkholderia mallei (strain ATCC 23344): anmK (Q62HB5; by sequence model)
- Burkholderia mallei (strain NCTC 10229): anmK (A2S587; by sequence model)
- Burkholderia orbicola (strain AU 1054): anmK (Q1BZ42; by sequence model)
- Burkholderia orbicola (strain MC0-3): anmK (B1JVU7; by sequence model)
- Burkholderia pseudomallei (strain 1106a): anmK (A3NZ74; by sequence model)
- Burkholderia pseudomallei (strain 1710b): anmK (Q3JNR7; by sequence model)
- Burkholderia pseudomallei (strain K96243): anmK (Q63QW9; by sequence model)
- Burkholderia thailandensis (strain ATCC 700388 / DSM 13276 / CCUG 48851 / CIP 106301 / E264): anmK (Q2SZ63; by sequence model)
- Burkholderia vietnamiensis (strain G4 / LMG 22486) (Burkholderia cepacia (strain R1808)): anmK (A4JBK7; by sequence model)
- Caldanaerobacter subterraneus subsp. tengcongensis (strain DSM 15242 / JCM 11007 / NBRC 100824 / MB4) (Thermoanaerobacter tengcongensis): anmK (Q8RD30; by sequence model)
- Caulobacter vibrioides (strain ATCC 19089 / CIP 103742 / CB 15) (Caulobacter crescentus): anmK (Q9A757; by sequence model)
- Cereibacter sphaeroides (strain ATCC 17023 / DSM 158 / JCM 6121 / CCUG 31486 / LMG 2827 / NBRC 12203 / NCIMB 8253 / ATH 2.4.1.) (Rhodobacter sphaeroides): anmK (Q3J3I2; by sequence model)
- Chelativorans sp. (strain BNC1): anmK (Q11ED3; by sequence model)
- Chromobacterium violaceum (strain ATCC 12472 / DSM 30191 / JCM 1249 / CCUG 213 / NBRC 12614 / NCIMB 9131 / NCTC 9757 / MK): anmK (Q7NV67; by sequence model)
- Chromohalobacter israelensis (strain ATCC BAA-138 / DSM 3043 / CIP 106854 / NCIMB 13768 / 1H11) (Chromohalobacter salexigens): anmK (Q1QT13; by sequence model)
- Clostridioides difficile (strain 630) (Peptoclostridium difficile): anmK (Q184N9; by sequence model)
- Colwellia psychrerythraea (strain 34H / ATCC BAA-681) (Vibrio psychroerythus): anmK (Q47V03; by sequence model)
- Coxiella burnetii (strain CbuG_Q212) (Coxiella burnetii (strain Q212)): anmK (B6J2L3; by sequence model)
- Coxiella burnetii (strain CbuK_Q154) (Coxiella burnetii (strain Q154)): anmK (B6J4Z9; by sequence model)
- Coxiella burnetii (strain Dugway 5J108-111): anmK (A9KEL6; by sequence model)
- Coxiella burnetii (strain RSA 331 / Henzerling II): anmK (A9NAH7; by sequence model)
- Coxiella burnetii (strain RSA 493 / Nine Mile phase I): anmK (Q83EX9; by sequence model)
- Crocosphaera subtropica (strain ATCC 51142 / BH68) (Cyanothece sp. (strain ATCC 51142)): anmK (B1WUB0; by sequence model)
- Cronobacter sakazakii (strain ATCC BAA-894) (Enterobacter sakazakii): anmK (A7MMK0; by sequence model)
- Cupriavidus metallidurans (strain ATCC 43123 / DSM 2839 / NBRC 102507 / CH34) (Ralstonia metallidurans): anmK (Q1LRC5; by sequence model)
- Cupriavidus pinatubonensis (strain JMP 134 / LMG 1197) (Cupriavidus necator (strain JMP 134)): anmK (Q475S7; by sequence model)
- Cyanothece sp. (strain PCC 7425 / ATCC 29141): anmK (B8HX39; by sequence model)
- Deinococcus geothermalis (strain DSM 11300 / CIP 105573 / AG-3a): anmK (Q1J3J2; by sequence model)
- Edwardsiella ictaluri (strain 93-146): anmK (C5BE34; by sequence model)
- Enterobacter sp. (strain 638): anmK (A4W9V7; by sequence model)
- Erwinia tasmaniensis (strain DSM 17950 / CFBP 7177 / CIP 109463 / NCPPB 4357 / Et1/99): anmK (B2VEN5; by sequence model)
- Escherichia coli (strain 55989 / EAEC): anmK (B7L5J3; by sequence model)
- Escherichia coli (strain ATCC 8739 / DSM 1576 / NBRC 3972 / NCIMB 8545 / WDCM 00012 / Crooks): anmK (B1IQB4; by sequence model)
- Escherichia coli (strain K12 / DH10B): anmK (B1XFV2; by sequence model)
- Escherichia coli (strain K12 / MC4100 / BW2952): anmK (C4ZYA3; by sequence model)
- Escherichia coli (strain SE11): anmK (B6IB79; by sequence model)
- Escherichia coli (strain SMS-3-5 / SECEC): anmK (B1LEP6; by sequence model)
- Escherichia coli (strain UTI89 / UPEC): anmK (Q1RBF5; by sequence model)
- Escherichia coli O127:H6 (strain E2348/69 / EPEC): anmK (B7URY1; by sequence model)
- Escherichia coli O139:H28 (strain E24377A / ETEC): anmK (A7ZMA2; by sequence model)
- Escherichia coli O157:H7: anmK (Q8X644; by sequence model)
- Escherichia coli O157:H7 (strain EC4115 / EHEC): anmK (B5Z474; by sequence model)
- Escherichia coli O17:K52:H18 (strain UMN026 / ExPEC): anmK (B7NB94; by sequence model)
- Escherichia coli O1:K1 / APEC: anmK (A1ABI5; by sequence model)
- Escherichia coli O45:K1 (strain S88 / ExPEC): anmK (B7M9Z4; by sequence model)
- Escherichia coli O6:H1 (strain CFT073 / ATCC 700928 / UPEC): anmK (Q8FH85; by sequence model)
- Escherichia coli O6:K15:H31 (strain 536 / UPEC): anmK (Q0THI8; by sequence model)
- Escherichia coli O7:K1 (strain IAI39 / ExPEC): anmK (B7NTZ2; by sequence model)
- Escherichia coli O8 (strain IAI1): anmK (B7M0J7; by sequence model)
- Escherichia coli O81 (strain ED1a): anmK (B7MVB8; by sequence model)
- Escherichia coli O9:H4 (strain HS): anmK (A8A0I3; by sequence model)
- Escherichia fergusonii (strain ATCC 35469 / DSM 13698 / CCUG 18766 / IAM 14443 / JCM 21226 / LMG 7866 / NBRC 102419 / NCTC 12128 / CDC 0568-73): anmK (B7LQN0; by sequence model)
- Francisella tularensis subsp. novicida (strain ATCC 15482 / CCUG 33449 / U112): anmK (A0Q7I7; by sequence model)
- Gamma-proteobacterium EBAC31A08: anmK (Q9F7Q9; by sequence model)
- Glaesserella parasuis serovar 5 (strain SH0165) (Haemophilus parasuis): anmK (B8F4V0; by sequence model)
- Gloeobacter violaceus (strain ATCC 29082 / PCC 7421): anmK (Q7NEY1; by sequence model)
- Gloeothece citriformis (strain PCC 7424) (Cyanothece sp. (strain PCC 7424)): anmK (B7KIQ6; by sequence model)
- Gluconobacter oxydans (strain 621H) (Gluconobacter suboxydans): anmK (Q5FSJ7; by sequence model)
- Haemophilus influenzae (strain ATCC 51907 / DSM 11121 / KW20 / Rd): anmK (P44861; by sequence model)
- Hahella chejuensis (strain KCTC 2396): anmK (Q2S8Y7; by sequence model)
- Hydrogenovibrio crunogenus (strain DSM 25203 / XCL-2) (Thiomicrospira crunogena): anmK (Q31IS6; by sequence model)
- Idiomarina loihiensis (strain ATCC BAA-735 / DSM 15497 / L2-TR): anmK (Q5QVP3; by sequence model)
- Jannaschia sp. (strain CCS1): anmK2 (Q28KN6; by sequence model); anmK1 (Q28RF2; by sequence model)
- Klebsiella pneumoniae subsp. pneumoniae (strain ATCC 700721 / MGH 78578): anmK (A6T9Y8; by sequence model)
- Klebsiella variicola (strain 342) (Klebsiella pneumoniae): anmK (B5XWN7; by sequence model)
- Legionella pneumophila (strain Corby): anmK (A5IBP5; by sequence model)
- Legionella pneumophila (strain Lens): anmK (Q5WWU5; by sequence model)
- Legionella pneumophila (strain Paris): anmK (Q5X5G2; by sequence model)
- Legionella pneumophila subsp. pneumophila (strain Philadelphia 1 / ATCC 33152 / DSM 7513): anmK (Q5ZVN7; by sequence model)
- Mannheimia succiniciproducens (strain KCTC 0769BP / MBEL55E): anmK (Q65R57; by sequence model)
- Mesorhizobium japonicum (strain LMG 29417 / CECT 9101 / MAFF 303099) (Mesorhizobium loti (strain MAFF 303099)): anmK (Q986R4; by sequence model)
- Methylobacterium nodulans (strain LMG 21967 / CNCM I-2342 / ORS 2060): anmK (B8IS49; by sequence model)
- Methylorubrum extorquens (strain CM4 / NCIMB 13688) (Methylobacterium extorquens): anmK (B7KT22; by sequence model)
- Methylorubrum populi (strain ATCC BAA-705 / NCIMB 13946 / BJ001) (Methylobacterium populi): anmK (B1ZHK6; by sequence model)
- Microcystis aeruginosa (strain NIES-843 / IAM M-2473): anmK (B0JSC7; by sequence model)
- Neisseria gonorrhoeae (strain ATCC 700825 / FA 1090): anmK (Q5F6H5; by sequence model)
- Neisseria gonorrhoeae (strain NCCP11945): anmK (B4RQI7; by sequence model)
- Neisseria meningitidis serogroup A / serotype 4A (strain DSM 15465 / Z2491): anmK (Q9JSW1; by sequence model)
- Neisseria meningitidis serogroup B (strain ATCC BAA-335 / MC58): anmK (Q9K118; by sequence model)
- Neisseria meningitidis serogroup C (strain 053442): anmK (A9M2L4; by sequence model)
- Neisseria meningitidis serogroup C / serotype 2a (strain ATCC 700532 / DSM 15464 / FAM18): anmK (A1KVQ5; by sequence model)
- Nitrobacter winogradskyi (strain ATCC 25391 / DSM 10237 / CIP 104748 / NCIMB 11846 / Nb-255): anmK (Q3SS13; by sequence model)
- Nitrosococcus oceani (strain ATCC 19707 / BCRC 17464 / JCM 30415 / NCIMB 11848 / C-107): anmK (Q3JCM5; by sequence model)
- Nitrosomonas europaea (strain ATCC 19718 / CIP 103999 / KCTC 2705 / NBRC 14298): anmK (Q82UQ3; by sequence model)
- Nitrosospira multiformis (strain ATCC 25196 / NCIMB 11849 / C 71): anmK (Q2YBK8; by sequence model)
- Nostoc sp. (strain PCC 7120 / SAG 25.82 / UTEX 2576): anmK (Q8YNP4; by sequence model)
- Paraburkholderia xenovorans (strain LB400): anmK (Q13UB5; by sequence model)
- Paramagnetospirillum magneticum (strain ATCC 700264 / AMB-1) (Magnetospirillum magneticum): anmK (Q2W2T7; by sequence model)
- Parasynechococcus marenigrum (strain WH8102): anmK (Q7U4A1; by sequence model)
- Pasteurella multocida (strain Pm70): anmK (Q9CK07; by sequence model)
- Pectobacterium atrosepticum (strain SCRI 1043 / ATCC BAA-672) (Erwinia carotovora subsp. atroseptica): anmK (Q6D5V5; by sequence model)
- Pectobacterium carotovorum subsp. carotovorum (strain PC1): anmK (C6DK28; by sequence model)
- Pelagibacter ubique (strain HTCC1062): anmK (Q4FMN4; by sequence model)
- Phenylobacterium zucineum (strain HLK1): anmK (B4RCQ8; by sequence model)
- Photobacterium profundum (strain SS9): anmK (Q6LRE4; by sequence model)
- Photorhabdus laumondii subsp. laumondii (strain DSM 15139 / CIP 105565 / TT01) (Photorhabdus luminescens subsp. laumondii): anmK (Q7N3W4; by sequence model)
- Picosynechococcus sp. (strain ATCC 27264 / PCC 7002 / PR-6) (Agmenellum quadruplicatum): anmK (B1XMP0; by sequence model)
- Prochlorococcus marinus (strain MIT 9211): anmK (A9B9H1; by sequence model)
- Prochlorococcus marinus (strain MIT 9303): anmK (A2C698; by sequence model)
- Prochlorococcus marinus (strain MIT 9313): anmK (Q7V5D4; by sequence model)
- Prochlorococcus marinus (strain NATL1A): anmK (A2BZQ6; by sequence model)
- Prochlorococcus marinus (strain NATL2A): anmK (Q46HU0; by sequence model)
- Prochlorococcus marinus (strain SARG / CCMP1375 / SS120): anmK (Q7VEB3; by sequence model)
- Proteus mirabilis (strain HI4320): anmK (B4EWL8; by sequence model)
- Pseudoalteromonas atlantica (strain T6c / ATCC BAA-1087): anmK (Q15RS7; by sequence model)
- Pseudoalteromonas translucida (strain TAC 125): anmK (Q3ICY1; by sequence model)
- Pseudomonas aeruginosa (strain ATCC 15692 / DSM 22644 / CIP 104116 / JCM 14847 / LMG 12228 / 1C / PRS 101 / PAO1): anmK (Q9I5Q5; by sequence model)
- Pseudomonas fluorescens (strain ATCC BAA-477 / NRRL B-23932 / Pf-5): anmK (Q4K515; by sequence model)
- Pseudomonas fluorescens (strain Pf0-1): anmK (Q3K5W7; by sequence model)
- Pseudomonas paraeruginosa (strain DSM 24068 / PA7) (Pseudomonas aeruginosa (strain PA7)): anmK (A6UZG7; by sequence model)
- Pseudomonas putida (strain ATCC 47054 / DSM 6125 / CFBP 8728 / NCIMB 11950 / KT2440): anmK (Q88QQ4; by sequence model)
- Pseudomonas savastanoi pv. phaseolicola (strain 1448A / Race 6) (Pseudomonas syringae pv. phaseolicola (strain 1448A / Race 6)): anmK (Q48NN5; by sequence model)
- Pseudomonas syringae pv. syringae (strain B728a): anmK (Q4ZMM5; by sequence model)
- Pseudomonas syringae pv. tomato (strain ATCC BAA-871 / DC3000): anmK (Q889Z1; by sequence model)
- Psychrobacter arcticus (strain DSM 17307 / VKM B-2377 / 273-4): anmK (Q4FQ90; by sequence model)
- Psychrobacter cryohalolentis (strain ATCC BAA-1226 / DSM 17306 / VKM B-2378 / K5): anmK (Q1Q8F6; by sequence model)
- Ralstonia nicotianae (strain ATCC BAA-1114 / GMI1000) (Ralstonia solanacearum): anmK (Q8Y241; by sequence model)
- Rhizobium etli (strain ATCC 51251 / DSM 11541 / JCM 21823 / NBRC 15573 / CFN 42): anmK (Q2K7Z9; by sequence model)
- Rhizobium johnstonii (strain DSM 114642 / LMG 32736 / 3841) (Rhizobium leguminosarum bv. viciae): anmK (Q1MG48; by sequence model)
- Rhizobium meliloti (strain 1021) (Ensifer meliloti) (Sinorhizobium meliloti): anmK (Q92PK6; by sequence model)
- Rhizobium rhizogenes (strain K84 / ATCC BAA-868) (Agrobacterium radiobacter): anmK (B9JJK5; by sequence model)
- Rhizorhabdus wittichii (strain DSM 6014 / CCUG 31198 / JCM 15750 / NBRC 105917 / EY 4224 / RW1) (Sphingomonas wittichii): anmK (A5V6F9; by sequence model)
- Rhodococcus erythropolis (strain PR4 / NBRC 100887): anmK (C0ZSV1; by sequence model)
- Rhodopseudomonas palustris (strain ATCC BAA-98 / CGA009): anmK (Q6N702; by sequence model)
- Rhodopseudomonas palustris (strain BisB18): anmK (Q213P4; by sequence model)
- Rhodopseudomonas palustris (strain HaA2): anmK (Q2IVR1; by sequence model)
- Rhodospirillum rubrum (strain ATCC 11170 / ATH 1.1.1 / DSM 467 / LMG 4362 / NCIMB 8255 / S1): anmK (Q2RSR4; by sequence model)
- Rippkaea orientalis (strain PCC 8801 / RF-1) (Cyanothece sp. (strain PCC 8801)): anmK (B7K165; by sequence model)
- Roseobacter denitrificans (strain ATCC 33942 / OCh 114) (Erythrobacter sp. (strain OCh 114)) (Roseobacter denitrificans): anmK (Q164E0; by sequence model)
- Ruegeria pomeroyi (strain ATCC 700808 / DSM 15171 / DSS-3) (Silicibacter pomeroyi): anmK (Q5LQK6; by sequence model)
- Ruegeria sp. (strain TM1040) (Silicibacter sp.): anmK (Q1GI59; by sequence model)
- Saccharophagus degradans (strain 2-40 / ATCC 43961 / DSM 17024): anmK (Q21LT1; by sequence model)
- Salinibacter ruber (strain DSM 13855 / M31): anmK (Q2RZV7; by sequence model)
- Salmonella agona (strain SL483): anmK (B5F6K1; by sequence model)
- Salmonella arizonae (strain ATCC BAA-731 / CDC346-86 / RSK2980): anmK (A9MEH5; by sequence model)
- Salmonella choleraesuis (strain SC-B67): anmK (Q57PJ1; by sequence model)
- Salmonella dublin (strain CT_02021853): anmK (B5FIF7; by sequence model)
- Salmonella enteritidis PT4 (strain P125109): anmK (B5QV13; by sequence model)
- Salmonella gallinarum (strain 287/91 / NCTC 13346): anmK (B5RAL3; by sequence model)
- Salmonella heidelberg (strain SL476): anmK (B4THC3; by sequence model)
- Salmonella newport (strain SL254): anmK (B4T583; by sequence model)
- Salmonella paratyphi A (strain AKU_12601): anmK (B5BKC3; by sequence model)
- Salmonella paratyphi A (strain ATCC 9150 / SARB42): anmK (Q5PIK4; by sequence model)
- Salmonella paratyphi B (strain ATCC BAA-1250 / SPB7): anmK (A9N037; by sequence model)
- Salmonella paratyphi C (strain RKS4594): anmK (C0Q5T6; by sequence model)
- Salmonella schwarzengrund (strain CVM19633): anmK (B4TV05; by sequence model)
- Salmonella typhi: anmK (Q8Z6Q0; by sequence model)
- Salmonella typhimurium (strain LT2 / SGSC1412 / ATCC 700720): anmK (Q8ZPN1; by sequence model)
- Serratia proteamaculans (strain 568): anmK (A8GDX7; by sequence model)
- Shewanella amazonensis (strain ATCC BAA-1098 / SB2B): anmK (A1S3U9; by sequence model)
- Shewanella baltica (strain OS155 / ATCC BAA-1091): anmK (A3D1S4; by sequence model)
- Shewanella baltica (strain OS185): anmK (A6WKM4; by sequence model)
- Shewanella baltica (strain OS195): anmK (A9L5K3; by sequence model)
- Shewanella baltica (strain OS223): anmK (B8EBT5; by sequence model)
- Shewanella denitrificans (strain OS217 / ATCC BAA-1090 / DSM 15013): anmK (Q12KD5; by sequence model)
- Shewanella frigidimarina (strain NCIMB 400): anmK (Q07YV2; by sequence model)
- Shewanella halifaxensis (strain HAW-EB4): anmK (B0TIR7; by sequence model)
- Shewanella loihica (strain ATCC BAA-1088 / PV-4): anmK (A3QBP3; by sequence model)
- Shewanella oneidensis (strain ATCC 700550 / JCM 31522 / CIP 106686 / LMG 19005 / NCIMB 14063 / MR-1): anmK (Q8EHB5; by sequence model)
- Shewanella pealeana (strain ATCC 700345 / ANG-SQ1): anmK (A8H183; by sequence model)
- Shewanella piezotolerans (strain WP3 / JCM 13877): anmK (B8CQQ1; by sequence model)
- Shewanella putrefaciens (strain CN-32 / ATCC BAA-453): anmK (A4Y4H1; by sequence model)
- Shewanella sediminis (strain HAW-EB3): anmK (A8FS90; by sequence model)
- Shewanella sp. (strain ANA-3): anmK (A0KZR5; by sequence model)
- Shewanella sp. (strain MR-4): anmK (Q0HG64; by sequence model)
- Shewanella sp. (strain MR-7): anmK (Q0HSF7; by sequence model)
- Shewanella sp. (strain W3-18-1): anmK (A1RMG0; by sequence model)
- Shewanella woodyi (strain ATCC 51908 / MS32): anmK (B1KI25; by sequence model)
- Shigella boydii serotype 18 (strain CDC 3083-94 / BS512): anmK (B2U2E0; by sequence model)
- Shigella boydii serotype 4 (strain Sb227): anmK (Q320Z7; by sequence model)
- Shigella dysenteriae serotype 1 (strain Sd197): anmK (Q32FD3; by sequence model)
- Shigella flexneri: anmK (Q83KX8; by sequence model)
- Shigella flexneri serotype 5b (strain 8401): anmK (Q0T4D5; by sequence model)
- Shigella sonnei (strain Ss046): anmK (Q3Z1Z6; by sequence model)
- Sinorhizobium medicae (strain WSM419) (Ensifer medicae): anmK (A6U9I7; by sequence model)
- Sodalis glossinidius (strain morsitans): anmK (Q2NT05; by sequence model)
- Streptomyces avermitilis (strain ATCC 31267 / DSM 46492 / JCM 5070 / NBRC 14893 / NCIMB 12804 / NRRL 8165 / MA-4680): anmK (Q82MF1; by sequence model)
- Streptomyces coelicolor (strain ATCC BAA-471 / A3(2) / M145): anmK (Q9EWI9; by sequence model)
- Sulfurimonas denitrificans (strain ATCC 33889 / DSM 1251) (Thiomicrospira denitrificans (strain ATCC 33889 / DSM 1251)): anmK (Q30NT6; by sequence model)
- Sulfurovum sp. (strain NBC37-1): anmK (A6Q9N6; by sequence model)
- Synechococcus elongatus (strain ATCC 33912 / PCC 7942 / FACHB-805) (Anacystis nidulans R2): anmK (Q31P96; by sequence model)
- Synechococcus sp. (strain ATCC 27144 / PCC 6301 / SAUG 1402/1) (Anacystis nidulans): anmK (Q5N4X3; by sequence model)
- Synechococcus sp. (strain CC9311): anmK (Q0I762; by sequence model)
- Synechococcus sp. (strain CC9605): anmK (Q3AH85; by sequence model)
- Synechococcus sp. (strain CC9902): anmK (Q3AZX9; by sequence model)
- Synechococcus sp. (strain JA-2-3B'a(2-13)) (Cyanobacteria bacterium Yellowstone B-Prime): anmK (Q2JK57; by sequence model)
- Synechococcus sp. (strain WH7803): anmK (A5GNU1; by sequence model)
- Synechocystis sp. (strain ATCC 27184 / PCC 6803 / Kazusa): anmK (P74706; by sequence model)
- Thermosynechococcus vestitus (strain NIES-2133 / IAM M-273 / BP-1): anmK (Q8DGC2; by sequence model)
- Thiobacillus denitrificans (strain ATCC 25259 / T1): anmK (Q3SLK0; by sequence model)
- Trichormus variabilis (strain ATCC 29413 / PCC 7937) (Anabaena variabilis): anmK (Q3M7P3; by sequence model)
- Variovorax paradoxus (strain S110): anmK (C5CM20; by sequence model)
- Vibrio cholerae serotype O1 (strain ATCC 39315 / El Tor Inaba N16961): anmK (Q9KU38; by sequence model)
- Vibrio parahaemolyticus serotype O3:K6 (strain RIMD 2210633): anmK (Q87S80; by sequence model)
- Vibrio vulnificus (strain CMCP6): anmK (Q8DET7; by sequence model)
- Vibrio vulnificus (strain YJ016): anmK (Q7MNL7; by sequence model)
- Xanthobacter versatilis: anmK (A7INU8; by sequence model)
- Xanthomonas campestris pv. campestris (strain 8004): anmK (Q4UPQ7; by sequence model)
- Xanthomonas campestris pv. campestris (strain ATCC 33913 / DSM 3586 / NCPPB 528 / LMG 568 / P 25): anmK (Q8P473; by sequence model)
- Xanthomonas citri pv. citri (strain 306): anmK (Q8PFS9; by sequence model)
- Xanthomonas euvesicatoria pv. vesicatoria (strain 85-10) (Xanthomonas campestris pv. vesicatoria): anmK (Q3BNC0; by sequence model)
- Xanthomonas oryzae pv. oryzae (strain KACC10331 / KXO85): anmK (Q5H5K4; by sequence model)
- Xanthomonas oryzae pv. oryzae (strain MAFF 311018): anmK (Q2P894; by sequence model)
- Xylella fastidiosa (strain 9a5c): anmK (Q9PGY0; by sequence model)
- Xylella fastidiosa (strain Temecula1 / ATCC 700964): anmK (Q87F08; by sequence model)
- Yersinia enterocolitica serotype O:8 / biotype 1B (strain NCTC 13174 / 8081): anmK (A1JNW9; by sequence model)
- Yersinia pestis: anmK (Q0WEF0; by sequence model)
- Yersinia pestis (strain Pestoides F): anmK (A4TIR8; by sequence model)
- Yersinia pestis bv. Antiqua (strain Antiqua): anmK (Q1C788; by sequence model)
- Yersinia pestis bv. Antiqua (strain Nepal516): anmK (Q1CIM2; by sequence model)
- Yersinia pseudotuberculosis serotype I (strain IP32953): anmK (Q66A46; by sequence model)
- Yersinia pseudotuberculosis serotype O:1b (strain IP 31758): anmK (A7FHL7; by sequence model)
- Yersinia pseudotuberculosis serotype O:3 (strain YPIII): anmK (B1JJ75; by sequence model)
- Zymomonas mobilis subsp. mobilis (strain ATCC 31821 / ZM4 / CP4): anmK (Q5NLZ4; by sequence model)

Literature: PMID:21288904, PMID:16452451, PMID:15901686

Enzyme classification: EC 2.7.1.170, anhydro-N-acetylmuramic acid kinase
Cross-references: EcoCyc RXN0-4621; MetaCyc RXN0-4621
Rhea entry RHEA:24952.
